Reaction: UDP-N-acetyl-D-glucosamine:undecaprenyl-diphospho-N-acetylmuramoyl-L-alanyl-gamma-D-glutamyl-meso-2,6-diaminopimeloyl-D-alanyl-D-alanine 4-beta-N-acetylglucosaminlytransferase
KEGG reaction R05032

## Equation
Undecaprenyl-diphospho-N-acetylmuramoyl-L-alanyl-D-glutamyl-meso-2,6-diaminopimeloyl-D-alanyl-D-alanine + UDP-N-acetyl-alpha-D-glucosamine <=> Undecaprenyl-diphospho-N-acetylmuramoyl-(N-acetylglucosamine)-L-alanyl-D-glutamyl-meso-2,6-diaminopimeloyl-D-alanyl-D-alanine + UDP

## Compounds
UDP (C00015, C9H14N2O12P2)
UDP-N-acetyl-alpha-D-glucosamine (C00043, C17H27N3O17P2)
Undecaprenyl-diphospho-N-acetylmuramoyl-L-alanyl-D-glutamyl-meso-2,6-diaminopimeloyl-D-alanyl-D-alanine (C05897, C87H143N7O23P2)
Undecaprenyl-diphospho-N-acetylmuramoyl-(N-acetylglucosamine)-L-alanyl-D-glutamyl-meso-2,6-diaminopimeloyl-D-alanyl-D-alanine (C05898, C95H156N8O28P2)

## Substrate-product pairs
UDP / UDP-N-acetyl-alpha-D-glucosamine (RC00005)
Undecaprenyl-diphospho-N-acetylmuramoyl-L-alanyl-D-glutamyl-meso-2,6-diaminopimeloyl-D-alanyl-D-alanine / Undecaprenyl-diphospho-N-acetylmuramoyl-(N-acetylglucosamine)-L-alanyl-D-glutamyl-meso-2,6-diaminopimeloyl-D-alanyl-D-alanine (RC00049)

## Pathways
Peptidoglycan biosynthesis (map00550)
Metabolic pathways (map01100)

## Enzymes
undecaprenyldiphospho-muramoylpentapeptide beta-N-acetylglucosaminyltransferase (EC 2.4.1.227)

## Orthologs
UDP-N-acetylglucosamine--N-acetylmuramyl-(pentapeptide) pyrophosphoryl-undecaprenol N-acetylglucosamine transferase (murG, K02563): Arabidopsis AT1G73740; E. coli murG

## Comment
Same as: R06174

## Cross-references
RHEA: 31230
